Type: chemical
Organism: Homo sapiens

Targets:
[this chemical] down-regulates MTOR by chemical inhibition. Other

Regulator: Palomid 529
Identifier: CID:11998575